Relations of Homo sapiens ACOX2 in HumanCyc, through Pathway Commons
The pairs below are inferred automatically from reactions and complexes. Any citations are for those, not for the pair itself.

ACOX2 catalyses a step that follows the step catalysed by AMACR [PMID 7649182, 8387517, 8943006, 9271077, 10655068, 10709654 and 6 more]; CH25H [PMID 8387517, 9852097]; COQ7 [PMID 8387517, 10501970]; DIO1 [PMID 8387517]; DIO2 [PMID 8387517, 10403186, 11108274, 12586771, 18339710, 18821722]; DIO3 [PMID 7593630, 8387517, 12586771, 12746313, 18339710, 18821722]; MOCOS [PMID 8387517]; MOCS1 [PMID 8387517]; PTGS1 [PMID 1907252, 8387517]; PTGS2 [PMID 7568157, 8387517, 12391014, 15753205, 16373578]; SCLY [PMID 8387517]; SLC27A5; TYR [PMID 8387517, 11171088]; TYRP1 [PMID 8387517].
ACOX2 catalyses a step that precedes the step catalysed by CAT [PMID 1999334, 7649996, 7775433, 8387517, 8769411, 8943006 and 16 more]; CH25H [PMID 8387517, 9852097]; COQ7 [PMID 8387517, 10501970]; DIO1 [PMID 8387517]; DIO2 [PMID 8387517, 10403186, 11108274, 12586771, 18339710, 18821722]; DIO3 [PMID 7593630, 8387517, 12586771, 12746313, 18339710, 18821722]; EPX [PMID 8387517]; GPX1 [PMID 5549561, 8204670, 8387517]; GPX2 [PMID 8387517, 8428933]; GPX3 [PMID 3619451, 3668526, 8387517]; GPX5 [PMID 8387517]; GPX6 [PMID 8387517]; GPX7 [PMID 8387517, 22157330]; GPX8 [PMID 8387517]; LPO [PMID 8387517]; MOCOS [PMID 8387517]; MOCS1 [PMID 8387517]; PRDX1 [PMID 8387517]; PRDX2 [PMID 8387517]; PTGS1 [PMID 1907252, 8387517]; PTGS2 [PMID 7568157, 8387517, 12391014, 15753205, 16373578]; PXDN [PMID 8387517]; PXDNL [PMID 8387517]; SCLY [PMID 8387517]; TPO [PMID 8387517].
ACOX2 catalyses a step that precedes the step catalysed by TYR [PMID 8387517, 11171088]; TYRP1 [PMID 8387517].
ACOX2 controls consumption of (25R)-3alpha,7alpha,12alpha-trihydroxy-5beta-cholestan-26-oyl-CoA(4-); (25S)-3alpha,7alpha,12alpha-trihydroxy-5beta-cholestan-26-oyl-CoA(4-) [PMID 8387517]; acceptor [PMID 8387517].
ACOX2 controls production of (24E)-3alpha,7alpha,12alpha-trihydroxy-5beta-cholest-24-en-26-oyl-CoA(4-) [PMID 8387517]; (24R,25R)-3alpha,7alpha,12alpha,24-tetrahydroxy-5beta-cholestan-26-oyl-CoA(4-); hydrogen donor [PMID 8387517].